MNXR182556: Adrenodoxin reductase

Reaction: Oxidized-ferredoxins (MNXM588581) + NADPH (MNXM738702) = NADP(+) (MNXM5) + Reduced-ferredoxins (MNXM681091)
Not balanced or not checked.
EC numbers: 1.18.1.2 (ferredoxin--NADP(+) reductase)

The same reaction in each source database:
- ModelSEED rxn38837 (Adrenodoxin reductase; 1.18.1.2-RXN.c.riceexp.Oxidized-ferredoxins_Reduced-ferredoxins; Ferredoxin--NADP(+) reductase): NADP + H+ + Reduced-ferredoxins = NADPH + Oxidized-ferredoxins
